Caption: Schematic drawing of the signalling pathway delineated in our study. Activation of epithelial α3β4 nAChR by nicotine leads to a release of Ca2+ from the endoplasmatic reticulum (ER) via ryanodine receptors (RyR). This activates the Ca2+‐dependent chloride channel TMEM16A and the PKA via soluble ACs (sAC). PKA then activates the basolateral KCNQ1 potassium channel
Paper: Nicotine stimulates ion transport via metabotropic β4 subunit containing nicotinic ACh receptors. Praveen Kumar, et al. Br J Pharmacol. 2020 Dec;177(24):5595-5608. PMC7707097, FIGURE 7
Pathway figure: Schematic drawing of the signalling pathway delineated in our study
